siderophore biosynthesis in Escherichia coli SE15
Subsystem of iECSF_1327, a genome-scale metabolic model of Escherichia coli SE15. It holds 1 reaction and 1 gene.

reaction | equation | compartment | EC | gene rule | PMID
Salicylate synthase | Isochorismate → Pyruvate + Salicylate | cytosol | 4.2.99.21 | ECSF_1825 | -